Caption: (A) A schematic depiction of the central carbon metabolism of S. cerevisiae and the metabolic engineering approach used in this study. The two carbon dioxide fixation reactions convert either PEP or pyruvate into oxaloacetate, which is then reduced in three further steps to succinate and finally exported outside of the cell by a heterologous transporter (Mae). (B) Description of the pathway genes and the donor organisms as well as the regulatory elements (all from S. cerevisiae) used for the construction of the integrated gene cassettes
Paper: Evaluation of pyruvate decarboxylase‐negative Saccharomyces cerevisiae strains for the production of succinic acid. Ahmed Zahoor, et al. Eng Life Sci. 2019 Oct;19(10):711-720. PMC6999389, F1
Pathway figure: A schematic depiction of the central carbon metabolism of S
